Pathway figure: CeRNA network modulates the PI3K/Akt signaling pathway
Paper: A computationally constructed ceRNA interaction network based on a comparison of the SHEE and SHEEC cell lines. Jiachun Sun, et al. Cell Mol Biol Lett. 2016;21:21. PMC5415789, Fig. 6
Automatic matches of the figure's words to Homo sapiens gene names (unchecked): RELA, EGFR, SGK1, GRB2, KRAS, RAC1, ATF4, EIF4E, EIF4B, VEGFA, MYC, TP53, RHEB, FN1, IRS1, CDK4, PTEN, OSMR

Caption: The ceRNA network modulates the PI3K/Akt signaling pathway. Cadmium green nodes represent miRNAs; fuchsia nodes represent genes; bright pink nodes represent lncRNAs
